Pathway figure: Relationships between Signaling Pathway Usage and Sensitivity to a Pathway Inhibitor: Examination of Trametinib Responses in Cultured Breast Cancer Lines
Paper: Relationships between Signaling Pathway Usage and Sensitivity to a Pathway Inhibitor: Examination of Trametinib Responses in Cultured Breast Cancer Lines. Euphemia Y. Leung, et al. PLoS One. 2014;9(8):e105792. PMC4149495, Figure 1

Caption: Blue arrows and black lines represent activating and inhibitory connections, respectively.
